Biosynthesis pathways of SGs
Characterization of SrUGT76G4 reveals a key residue for regioselectivity and efficient Reb M synthesis. Yu Wang, et al. Proc Natl Acad Sci U S A. 2025 Sep 17;122(38). PMC12478168, F1

Biosynthesis pathways of SGs. The established pathways are depicted in gray, while potential alternative routes are shown in orange. Glucose moieties attached at the C13 (R1) position are illustrated in red, whereas those at the C19 (R2) position are depicted in blue. Solid arrows indicate pathways catalyzed by UGT76G1, and dotted arrows denote potential alternative pathways
